Organism: Homo sapiens

Regulation collected from pathway and interaction resources:
- Binding partners, no direction known: ESR1 [HPRD, Lit-BM-17; PMID 15474036]

Intercellular roles and location: transmembrane, transmembrane predicted

Target: LINC00312
Identifier: Q9Y6C7
Protein name: Putative uncharacterized protein encoded by LINC00312